1 reaction in ModelSEED biochemistry, ordered through shared intermediates.

1. rxn00340 | L-aspartate:ammonia ligase (AMP-forming) | ATP + NH3 + L-Aspartate <=> PPi + AMP + H+ + L-Asparagine | EC 6.3.1.1, 6.3.5.4

These steps belong to the MetaCyc pathway L-asparagine biosynthesis II.
Classes: L-asparagine Biosynthesis; Proteinogenic Amino Acid Biosynthesis; Amino Acid Biosynthesis; Metabolic Clusters
Contained in: superpathway of L-asparagine biosynthesis; superpathway of L-aspartate and L-asparagine biosynthesis